Reaction: 3 Malonyl-CoA + 4-Coumaroyl-CoA <-> 4 Coenzyme A + 3 CO2 + Naringenin chalcone (SABIO-RK)

Avena sativa: naringenin-chalcone synthase (EC 2.3.1.74). Source: The role of chalcone synthase in the regulation of flavonoid biosynthesis in developing oat primary leaves (PMID 3777940).
  4-Coumaroyl-CoA + Malonyl-CoA => Coenzyme A + CO2 + Naringenin chalcone; tissue primary leaf; rate law Michaelis-Menten; pH 8; Km(Malonyl-CoA) 6.3e-06 M, concentration(Malonyl-CoA) 0 to 2.92e-05 M, concentration(4-Coumaroyl-CoA) 1.26e-05 M
  Malonyl-CoA + 4-Coumaroyl-CoA => CO2 + Naringenin chalcone + Coenzyme A; tissue primary leaf; rate law Michaelis-Menten; pH 8; Km(4-Coumaroyl-CoA) 1.5e-06 M, concentration(Malonyl-CoA) 2.92e-05 M, concentration(4-Coumaroyl-CoA) 0 to 1.26e-05 M
  Malonyl-CoA + 4-Coumaroyl-CoA => Naringenin chalcone + Coenzyme A + CO2; tissue primary leaf; inhibited by Apigenin; rate law Competitive product inhibition; pH 8; concentration(Malonyl-CoA) 1e-05 M, concentration(Apigenin) 0 to 6e-06 M, Ki(Apigenin) 4e-07 M, concentration(4-Coumaroyl-CoA) 2e-06 to 2e-05 M
  Malonyl-CoA + 4-Coumaroyl-CoA => Coenzyme A + CO2 + Naringenin chalcone; tissue primary leaf; inhibited by Apigenin; rate law Noncompetitive product inhibition; pH 8; concentration(4-Coumaroyl-CoA) 1e-05 M, concentration(Apigenin) 0 to 6e-06 M, Ki(Apigenin) 6.3e-06 M, concentration(Malonyl-CoA) 2e-06 to 2e-05 M, Ki(Apigenin) 6.8e-06 M
  4-Coumaroyl-CoA + Malonyl-CoA => CO2 + Naringenin chalcone + Coenzyme A; tissue primary leaf; inhibited by Apigenin
  Malonyl-CoA + 4-Coumaroyl-CoA => CO2 + Coenzyme A + Naringenin chalcone; tissue primary leaf; inhibited by Naringenin
  Malonyl-CoA + 4-Coumaroyl-CoA => CO2 + Coenzyme A + Naringenin chalcone; tissue primary leaf
Humulus lupulus: naringenin-chalcone synthase (EC 2.3.1.74), CHIL2 (A0A2U7XUE3), chs_H1 (Q9FEY5). Source: Noncatalytic chalcone isomerase-fold proteins in Humulus lupulus are auxiliary components in prenylated flavonoid biosynthesis (PMID 29760092).
  4-Coumaroyl-CoA + Malonyl-CoA => Naringenin chalcone + CO2 + Coenzyme A; tissue glandular trichome; rate law Michaelis-Menten; recombinant; 30 °C; kcat/Km(4-Coumaroyl-CoA) 45 M^-1 s^-1, kcat 0.0012 ± 0.00012 s^-1, concentration(Malonyl-CoA) 0.00015 M, Km(4-Coumaroyl-CoA) 2.657e-05 ± 3.78e-06 M
  Malonyl-CoA + 4-Coumaroyl-CoA => Coenzyme A + CO2 + Naringenin chalcone; tissue glandular trichome; rate law Michaelis-Menten; recombinant; 30 °C; Km(Malonyl-CoA) 5.974e-05 ± 8.49e-06 M, concentration(4-Coumaroyl-CoA) 4e-05 M, kcat/Km(Malonyl-CoA) 70 M^-1 s^-1, kcat 0.0042 ± 0.0003 s^-1
Humulus lupulus: naringenin-chalcone synthase (EC 2.3.1.74), chs_H1 (Q9FEY5). Source: Noncatalytic chalcone isomerase-fold proteins in Humulus lupulus are auxiliary components in prenylated flavonoid biosynthesis (PMID 29760092).
  Malonyl-CoA + 4-Coumaroyl-CoA => CO2 + Naringenin chalcone + Coenzyme A; tissue glandular trichome; rate law Michaelis-Menten; recombinant; 30 °C; Km(4-Coumaroyl-CoA) 4.82e-06 ± 9.9e-07 M, concentration(Malonyl-CoA) 0.00015 M, kcat/Km(4-Coumaroyl-CoA) 44 M^-1 s^-1, kcat 0.00021 ± 2e-05 s^-1, concentration(unknown compound) 0.01 mg/ml
  Malonyl-CoA + 4-Coumaroyl-CoA => CO2 + Naringenin chalcone + Coenzyme A; tissue glandular trichome; rate law Michaelis-Menten; recombinant; 30 °C; concentration(unknown compound) 0.01 mg/ml, Km(Malonyl-CoA) 1.006e-05 ± 2.99e-06 M, concentration(4-Coumaroyl-CoA) 4e-05 M, kcat 0.00024 ± 3e-05 s^-1, kcat/Km(Malonyl-CoA) 24 M^-1 s^-1
Medicago sativa: naringenin-chalcone synthase (EC 2.3.1.74), CHS2 (P30074). Source: Dissection of malonyl-coenzyme A decarboxylation from polyketide formation in the reaction mechanism of a plant polyketide synthase (PMID 10653632).
  4-Coumaroyl-CoA + Malonyl-CoA => CO2 + Naringenin chalcone + Coenzyme A; recombinant; pH 7, 25 °C; kcat/Km(4-Coumaroyl-CoA) 8190 M^-1 s^-1, Km(4-Coumaroyl-CoA) 4.5e-06 ± 7e-07 M, concentration(Malonyl-CoA) 0.0005 M, concentration(4-Coumaroyl-CoA) 5e-07 to 0.00018 M, kcat 0.03683 ± 0.0018 s^-1
  Malonyl-CoA + 4-Coumaroyl-CoA => Naringenin chalcone + Coenzyme A + CO2
  Malonyl-CoA + 4-Coumaroyl-CoA => Coenzyme A + CO2 + Naringenin chalcone
  4-Coumaroyl-CoA + Malonyl-CoA => CO2 + Coenzyme A + Naringenin chalcone
  Malonyl-CoA + 4-Coumaroyl-CoA => CO2 + Coenzyme A + Naringenin chalcone
  4-Coumaroyl-CoA + Malonyl-CoA => Naringenin chalcone + CO2 + Coenzyme A; recombinant; pH 7, 25 °C; concentration(Malonyl-CoA) 2.2e-06 to 0.0005 M, Km(Malonyl-CoA) 4.1e-06 ± 1e-06 M, concentration(4-Coumaroyl-CoA) 0.00018 M, kcat/Km(Malonyl-CoA) 1.508e+04 M^-1 s^-1, kcat 0.06183 ± 0.0035 s^-1
  Malonyl-CoA + 4-Coumaroyl-CoA => CO2 + Naringenin chalcone + Coenzyme A
  4-Coumaroyl-CoA + Malonyl-CoA => Naringenin chalcone + CO2 + Coenzyme A
  4-Coumaroyl-CoA + Malonyl-CoA => Coenzyme A + CO2 + Naringenin chalcone
Medicago sativa: naringenin-chalcone synthase (EC 2.3.1.74), CHS2 (P30074). Source: Expanding the biosynthetic repertoire of plant type III polyketide synthases by altering starter molecule specificity (PMID 11959984).
  4-Coumaroyl-CoA + Malonyl-CoA => Naringenin chalcone + Coenzyme A + CO2; recombinant; pH 7, 25 °C; Km(4-Coumaroyl-CoA) 6.1e-06 M, concentration(Malonyl-CoA) 0.0005 M, kcat/Km(4-Coumaroyl-CoA) 1.404e+04 M^-1 s^-1, concentration(4-Coumaroyl-CoA) 5e-07 to 0.00018 M, kcat 0.08567 s^-1
  Malonyl-CoA + 4-Coumaroyl-CoA => Naringenin chalcone + Coenzyme A + CO2
  Malonyl-CoA + 4-Coumaroyl-CoA => Coenzyme A + CO2 + Naringenin chalcone; inhibited by N-Methylanthraniloyl-CoA
  4-Coumaroyl-CoA + Malonyl-CoA => CO2 + Coenzyme A + Naringenin chalcone; inhibited by N-Methylanthraniloyl-CoA
Sorbus aucuparia: naringenin-chalcone synthase (EC 2.3.1.74), CHS (Q27Z06). Source: Biphenyl synthase, a novel type III polyketide synthase (PMID 17109150).
  Malonyl-CoA + 4-Coumaroyl-CoA => Naringenin chalcone + Coenzyme A + CO2; recombinant; pH 7, 35 °C; concentration(Malonyl-CoA) 1.46e-06 to 2.19e-05 M, Km(Malonyl-CoA) 7.3e-06 M, concentration(unknown compound) 0.008 mg/ml
  4-Coumaroyl-CoA + Malonyl-CoA => CO2 + Coenzyme A + Naringenin chalcone; recombinant; pH 7, 35 °C; kcat 0.001667 s^-1, concentration(unknown compound) 0.008 mg/ml, concentration(4-Coumaroyl-CoA) 1.8e-07 to 2.7e-06 M, kcat/Km(4-Coumaroyl-CoA) 1911 M^-1 s^-1, Km(4-Coumaroyl-CoA) 9e-07 M